1-Oleylglycerol (cpd23059) in ModelSEED biochemistry

formula C21H40O4, charge 0, mass 356.0; SMILES CCCCCCCC/C=C\CCCCCCCC(=O)OC[C@@H](O)CO; InChIKey RZRNAYUHWVFMIP-QJRAZLAKSA-N

Synonyms: (2S)-2,3-dihydroxypropyl (9Z)-octadec-9-enoate; 1-(9Z-octadecenoyl)-sn-glycerol; 1-monoolein; 1-oleoyl-sn-glycerol; sn-glycerol 1-oleate; Glycerol oleate; MAG(18:1); MAG(18:1/0:0)

MetaCyc CPD-11690; ChEBI 75757

Formed in:
- H2O + 1-Acyl-sn-glycerol 3-phosphate => Phosphate + 1-Oleylglycerol (rxn42214, EC 3.1.3.ac)
- H2O + 1,3-di-(9Z-octadecenoyl)-glycerol => H+ + Oleate + 1-Oleylglycerol (rxn50839)
- H2O + 1-Oleoylglycerophosphocholine => H+ + Phosphocholine + 1-Oleylglycerol (rxn51315)
- H2O + 1,2-diolein => H+ + Oleate + 1-Oleylglycerol (rxn51347)
Consumed in:
- H2O + 1-Oleylglycerol => H+ + Glycerol + Oleate (rxn47627)
- 1-Oleylglycerol + 1,2-(9Z-octadecenoyl)-sn-glycero-3-phosphocholine <=> 1,3-di-(9Z-octadecenoyl)-glycerol + (9Z-octadecenoyl)-sn-glycero-3-phosphocholine (rxn50865)
- ATP + 1-Oleylglycerol <=> ADP + H+ + 1-Acyl-sn-glycerol 3-phosphate (rxn51312)
- 1-Oleylglycerol + 1,2-(9Z-octadecenoyl)-sn-glycero-3-phosphocholine <=> 1-Oleoylglycerophosphocholine + di-(9Z)-octadecenoylglycerol (rxn51878)